scyllo-inosose + NAD(+) = 3-dehydro-scyllo-inosose + NADH + H(+)
Rhea reaction RHEA:53284

Left side:
- scyllo-inosose [myo-2-inosose]: CHEBI:17811; formula C6H10O6, charge 0; SMILES O=C1[C@@H](O)[C@H](O)[C@@H](O)[C@H](O)[C@H]1O
- NAD(+) [NAD(1−)]: CHEBI:57540; formula C21H26N7O14P2, charge -1; SMILES NC(=O)c1ccc[n+]([C@@H]2O[C@H](COP(=O)([O-])OP(=O)([O-])OC[C@H]3O[C@@H](n4cnc5c(N)ncnc54)[C@H](O)[C@@H]3O)[C@@H](O)[C@H]2O)c1
Right side:
- 3-dehydro-scyllo-inosose: CHEBI:137015; formula C6H8O6, charge 0; SMILES O=C1[C@H](O)C(=O)[C@H](O)[C@@H](O)[C@@H]1O
- NADH [NADH(2−)]: CHEBI:57945; formula C21H27N7O14P2, charge -2; SMILES NC(=O)C1=CN([C@@H]2O[C@H](COP(=O)([O-])OP(=O)([O-])OC[C@H]3O[C@@H](n4cnc5c(N)ncnc54)[C@H](O)[C@@H]3O)[C@@H](O)[C@H]2O)C=CC1
- H(+) [hydron]: CHEBI:15378; formula H, charge 1; SMILES [H+]
Reaction SMILES (left to right): O=C1[C@@H](O)[C@H](O)[C@@H](O)[C@H](O)[C@H]1O.NC(=O)C1=CC=C[N+]([C@@H]2O[C@H](COP(=O)([O-])OP(=O)([O-])OC[C@H]3O[C@@H](N4C=NC5=C4N=CN=C5N)[C@H](O)[C@@H]3O)[C@@H](O)[C@H]2O)=C1>>O=C1[C@H](O)C(=O)[C@H](O)[C@@H](O)[C@@H]1O.NC(=O)C1=CN([C@@H]2O[C@H](COP(=O)([O-])OP(=O)([O-])OC[C@H]3O[C@@H](N4C=NC5=C4N=CN=C5N)[C@H](O)[C@@H]3O)[C@@H](O)[C@H]2O)C=CC1.[H+]
Status: approved, chemically balanced.
Cross-references: MetaCyc RXN-14358

Enzymes curated in Swiss-Prot (1 proteins, 1 organisms):
- Thermotoga maritima (strain ATCC 43589 / DSM 3109 / JCM 10099 / NBRC 100826 / MSB8): iolM, Scyllo-inosose 3-dehydrogenase (Q9WYP3; experimental; PMID:23441918)

Literature: PMID:23441918
